LCP1: innate immunity interactions
Curated in InnateDB. Organism: Homo sapiens.

LCP1 physically associates with CSF2RA (physical association). anti bait coimmunoprecipitation, eosinophil, PMID 21525390
LCP1 physically associates with CSF2RB (physical association). anti bait coimmunoprecipitation, eosinophil, PMID 21525390
LCP1 physically associates with PRKCB (physical association). anti bait coimmunoprecipitation, eosinophil, PMID 21525390
LCP1, PRKCB, CSF2RA, CSF2RB, PXN and CFL1 physically associate (physical association). anti bait coimmunoprecipitation, eosinophil, PMID 21525390